Functional Analyses of Flavonol Synthase Genes From Camellia sinensis Reveal Their Roles in Anther Development
Functional Analyses of Flavonol Synthase Genes From Camellia sinensis Reveal Their Roles in Anther Development. Yufeng Shi, et al. Front Plant Sci. 2021;12:753131. PMC8517536, F1

Biosynthetic pathway of phenolic compounds in tea plants, including the shikimate, phenylpropanoid, and flavonoid pathways.
